Triglucosyl-enterobactin
KEGG compound C22182

Properties
- Formula: C48H57N3O30
- Exact mass: 1155.3027
- Mol weight: 1155.97

Reactions
- UDP-glucose + Diglucosyl-enterobactin <=> UDP + Triglucosyl-enterobactin (R12471, EC 2.4.1.369)
- Triglucosyl-enterobactin + H2O <=> Triglucosyl-(2,3-dihydroxybenzoylserine)3 (R12474, EC 3.1.1.107)

Cross-references
- PubChem: 405226373
